Organism: Homo sapiens
Source: DisGeNet, disease

Members (4):
- ACTG2, LMOD1, MYH11, MYLK

Category: Megacystis microcolon intestinal hypoperistalsis syndrome